FRS-mediated FGFR4 signaling

Organism: Homo sapiens
Source: Reactome R-HSA-5654712

The FRS family of scaffolding adaptor proteins has two members, FRS2 (also known as FRS2 alpha) and FRS3 (also known as FRS2beta or SNT-2). Activation of FGFR tyrosine kinase allows FRS proteins to become phosphorylated on tyrosine residues and then bind to the adaptor GRB2 and the tyrosine phosphatase PPTN11/SHP2. Subsequently, PPTN11 activates the RAS-MAP kinase pathway and GRB2 activates the RAS-MAP kinase , PI-3-kinase and ubiquitinations/degradation pathways by binding to SOS, GAB1 and CBL, respectively, via the SH3 domains of GRB2. FRS2 acts as a central mediator in FGF signaling mainly because it induces sustained levels of activation of ERK with ubiquitous expression.
Evidence (PubMed): 10377388, 15863030, 18452557, 11447289, 16682955, 9182757

Parent pathway: Downstream signaling of activated FGFR4

Steps in order:

Step 1. Activated FGFR4 binds FRS2
Equation: FRS2 + Activated FGFR4 -> Activated FGFR4:FRS2
Takes place in: plasma membrane
FRS2 (also known as FRS2alpha) is broadly expressed in adult and fetal tissues. Membrane-bound FRS2 interacts with FGFR as a first step in the phosphorylation of this docking protein. The juxtamembrane binding site for FRS2 does not contain tyrosine, so binding may be independent of receptor activation and/or constitutive. Activation of the FGFR receptor is required for FRS2 phosphorylation and subsequent recruitment of downstream effectors.
Where:
  Activated FGFR4 = any of Activated FGFR4 homodimer, Activated FGFR4 bound to FGF19:BetaKlotho
  Activated FGFR4 homodimer = complex of 2 FGFR4-binding FGFs, 2 p-5Y-FGFR4, HS
  FGFR4-binding FGFs = any of FGF1, FGF2(143-288), FGF4, FGF6, FGF8-1, FGF9, FGF16, FGF17-1, FGF18, FGF19, FGF20, GalNAc-T178-FGF23(25-251)
  GalNAc-T178-FGF23(25-251): with O-(N-acetylamino)galactosyl-L-threonine at 178
  p-5Y-FGFR4: with O4'-phospho-L-tyrosine at 643, O4'-phospho-L-tyrosine at 642, O4'-phospho-L-tyrosine at 719, O4'-phospho-L-tyrosine at 754, O4'-phospho-L-tyrosine at 764
  HS = heparan sulfate
  Activated FGFR4 bound to FGF19:BetaKlotho = complex of 2 KLB, 2 FGF19, 2 p-5Y-FGFR4
  Activated FGFR4:FRS2 = complex of FRS2, Activated FGFR4
Evidence (PubMed): 18373495, 10629055, 9660748
Follows, from another pathway: Autocatalytic phosphorylation of FGFR4 (in FGFR4 ligand binding and activation); Autocatalytic phosphorylation of BetaKlotho-bound FGFR4 (in betaKlotho-mediated ligand binding)
Leads to: step 2

Step 2. Activated FGFR4 phosphorylates FRS2
Equation: Activated FGFR4:FRS2 [plasma membrane] + 6 ATP [cytosol] -> 6 ADP [cytosol] + Activated FGFR4:p-FRS2 [plasma membrane]
Catalysed by: Activated FGFR4:FRS2 [plasma membrane], protein tyrosine kinase activity (EC 2.7.10.2)
Inhibited by: Activated FGFR4:p-8T-FRS2 [plasma membrane]
FRS2 (also known as FRS alpha is activated through tyrosine phosphorylation catalyzed by the protein kinase domain of the activated FGFR. FRS2 contains four binding sites for the adaptor protein GRB2 at residues Y196, Y306, Y349 and Y392, and two binding sites for the protein tyrosine phosphatase PPTN11/SHP2 at residues Y436 and Y471. Different FGFR isoforms may generate different phosphorylation patterns on FRS2 leading to alternate downstream signaling.
Where:
  Activated FGFR4:p-FRS2 = complex of p-6Y-FRS2(1-508), Activated FGFR4
  p-6Y-FRS2(1-508): with O4'-phospho-L-tyrosine at 436, O4'-phospho-L-tyrosine at 196, O4'-phospho-L-tyrosine at 306, O4'-phospho-L-tyrosine at 349, O4'-phospho-L-tyrosine at 392, O4'-phospho-L-tyrosine at 471
  Activated FGFR4:p-8T-FRS2 = complex of p-8T-FRS2, Activated FGFR4
  p-8T-FRS2: with O-phospho-L-threonine at 132, O-phospho-L-threonine at 135, O-phospho-L-threonine at 138, O-phospho-L-threonine at 376, O-phospho-L-threonine at 452, O-phospho-L-threonine at 455, O-phospho-L-threonine at 458, O-phospho-L-threonine at 463
Evidence (PubMed): 12026167, 9632781, 8780727, 9182757
Leads to: step 5, step 8
Leads on, in another pathway, to: Activated FGFR4:p-FRS2 binds GRB2:GAB1:PIK3R1 (in PI-3K cascade:FGFR4)

Step 3. Activated FGFR4 binds FRS3
Equation: FRS3 + Activated FGFR4 -> Activated FGFR4:FRS3
Takes place in: plasma membrane
FRS3 (also known as FRS2beta) is predominantly expressed in the developing and adult neuroepithelium. As is the case for FRS2 (also known as FRS2alpha), binding of FRS3 to FGFR may be constitutive and/or independent of receptor activation. Elements of the downstream signaling mediated by the two FRS family members appear to be at least partially conserved, as FRS3 is phosphorylated upon FGF stimulation, binds PPTN11/SHP2 and GRB2 and results in ERK activation. Moreover, expression of FRS3 in FRS2-/- MEFs restores ERK activation.
Where:
  Activated FGFR4:FRS3 = complex of FRS3, Activated FGFR4
Evidence (PubMed): 19187780, 15094036, 10629055, 9660748
Follows, from another pathway: Autocatalytic phosphorylation of FGFR4 (in FGFR4 ligand binding and activation); Autocatalytic phosphorylation of BetaKlotho-bound FGFR4 (in betaKlotho-mediated ligand binding)
Leads to: step 4

Step 4. Activated FGFR4 phosphorylates FRS3
Equation: Activated FGFR4:FRS3 [plasma membrane] + 5 ATP [cytosol] -> Activated FGFR4:p-FRS3 [plasma membrane] + 5 ADP [cytosol]
Catalysed by: Activated FGFR4:FRS3 [plasma membrane], protein tyrosine kinase activity (EC 2.7.10.2)
FRS3 (also known as FRS2 beta) is activated through tyrosine phosphorylation catalyzed by the protein kinase domain of the activated FGFR. By sequence comparison, FRS3 has the 2 PPTN11/SHP2-binding sites and has three of the four GRB2-binding sites.
Where:
  Activated FGFR4:p-FRS3 = complex of p-5Y-FRS3, Activated FGFR4
  p-5Y-FRS3: with O4'-phospho-L-tyrosine at 192, O4'-phospho-L-tyrosine at 287, O4'-phospho-L-tyrosine at 322, O4'-phospho-L-tyrosine at 417, O4'-phospho-L-tyrosine at 455
Evidence (PubMed): 12419216, 9182757
Leads to: step 5, step 8

Step 5. Activated FGFR4:p-FRS bind to PPTN11
Equation: Activated FGFR4:p-FRS [plasma membrane] + PTPN11 [cytosol] -> Activated FGFR4:p-FRS:PTPN11 [plasma membrane]
p-FRS2 has two PPTN11/SHP2-binding sites at pY436 and pY471.
Where:
  Activated FGFR4:p-FRS = any of Activated FGFR4:p-FRS2, Activated FGFR4:p-FRS3
  Activated FGFR4:p-FRS:PTPN11 = complex of Activated FGFR4:p-FRS, PTPN11
Evidence (PubMed): 14534538, 9632781
Leads to: step 7, step 6

Step 6. Activated FGFR4 phosphorylates PPTN11
Equation: Activated FGFR4:p-FRS:PTPN11 [plasma membrane] + 2 ATP [cytosol] -> Activated FGFR4:p-FRS:p-PTPN11 [plasma membrane] + 2 ADP [cytosol]
Catalysed by: Activated FGFR4:p-FRS:PTPN11 [plasma membrane], protein tyrosine kinase activity (EC 2.7.10.2)
Tyrosine phosphorylation of PPTN11/SHP2 by FGFR kinase is required for activation of the phosphatase activity of PPTN11 and for downstream signaling. Tyrosine phosphorylated PPTN11 plays a major role in the activation of RAS-MAP kinase pathway, although the precise role is not yet clear.
Where:
  Activated FGFR4:p-FRS:p-PTPN11 = complex of Activated FGFR4:p-FRS, p-Y542,Y580-PTPN11
  p-Y542,Y580-PTPN11: with O4'-phospho-L-tyrosine at 542, O4'-phospho-L-tyrosine at 580
Evidence (PubMed): 9299490, 18373495, 14534538
Leads on, in another pathway, to: Activated FGFR4:p-FRS2:p-PPTN11 binds GRB2:GAB1:PI3KR1 (in PI-3K cascade:FGFR4); p-CBL:GRB2 binds p-FRS2:activated FGFR4 (in Negative regulation of FGFR4 signaling)

Step 7. Activated FGFR4:p-FRS:p-PTPN11 activates RAS nucleotide exchange
Equation: p21 RAS:GDP [plasma membrane] + GTP [cytosol] -> GDP [cytosol] + p21 RAS:GTP [plasma membrane]
Activated by: Activated FGFR4:p-FRS:p-PTPN11 [plasma membrane]
RAS nucleotide is stimulated downstream of activated FGFR4 in a p-PTPN11-dependent manner. The phosphatase activity of PTPN11 is required for activation of the RAS-MAP kinase pathway, although the mechanism for RAS pathway activation is not yet clear (Hadari et al, 1998; reviewed in Mohi et al, 2007; Gotoh et al, 2008).
Where:
  p21 RAS:GDP = complex of GDP, mature p21 RAS
  mature p21 RAS = any of S-Farn-Me-PalmS KRAS4A, S-Farn-Me PalmS NRAS, S-Farn-Me-2xPalmS HRAS, S-Farn-Me KRAS4B
  S-Farn-Me-PalmS KRAS4A: with S-farnesyl-L-cysteine methyl ester at 186, S-palmitoyl-L-cysteine at 180
  S-Farn-Me PalmS NRAS: with S-farnesyl-L-cysteine methyl ester at 186, S-palmitoyl-L-cysteine at 181
  S-Farn-Me-2xPalmS HRAS: with S-farnesyl-L-cysteine methyl ester at 186, S-palmitoyl-L-cysteine at 181, S-palmitoyl-L-cysteine at 184
  S-Farn-Me KRAS4B: with S-farnesyl-L-cysteine methyl ester at 185
  p21 RAS:GTP = complex of GTP, mature p21 RAS
Evidence (PubMed): 18452557, 17227708, 9632781

Step 8. Activated FGFR4:p-FRS binds GRB2:SOS1
Equation: GRB2-1:SOS1 [cytosol] + Activated FGFR4:p-FRS [plasma membrane] -> Activated FGFR4:p-FRS2:GRB2:SOS1 [plasma membrane]
Tyrosine phosphorylated FRS2 recruits GRB2:SOS1 complex by means of the SH3 domain of GRB2, leading to RAS-MAP kinase activation. The FRS2:GRB2-mediated pathway plays a minor role in the activation of RAS-MAP kinase pathway compared to that mediated by FRS2:PPTN11.
Where:
  GRB2-1:SOS1 = complex of GRB2-1, SOS1
  Activated FGFR4:p-FRS2:GRB2:SOS1 = complex of GRB2-1:SOS1, Activated FGFR4:p-FRS
Evidence (PubMed): 11353842, 11447289, 7559490, 8780727, 9182757
Leads to: step 9
Leads on, in another pathway, to: RAS GEFs promote RAS nucleotide exchange (in RAF/MAP kinase cascade)

Step 9. Activated FGFR4:p-FRS2:GRB2:SOS1 activates RAS nucleotide exchange
Equation: p21 RAS:GDP [plasma membrane] + GTP [cytosol] -> GDP [cytosol] + p21 RAS:GTP [plasma membrane]
Catalysed by: Activated FGFR4:p-FRS2:GRB2:SOS1 [plasma membrane], guanyl-nucleotide exchange factor activity
SOS, recruited by GRB2:p-FRS2 to activated FGFR, activates RAS nucleotide exchange from the inactive GDP-bound to the active GTP-bound state.
Evidence (PubMed): 8493579

Genes (22): FGF1, FGF16, FGF17, FGF18, FGF19, FGF2, FGF20, FGF23, FGF4, FGF6, FGF8, FGF9, FGFR4, FRS2, FRS3, GRB2, HRAS, KLB, KRAS, NRAS, PTPN11, SOS1